Organism: Vibrio cholerae serotype O1 (strain ATCC 39541 / Classical Ogawa 395 / O395)

Member: Nucleoside diphosphate kinase, gene ndk (VC0395_A0285), UniProt A5F3F7, EC 2.7.4.6
  dZDP + ATP = dZTP + ADP [RHEA:67644]
  a 2'-deoxyribonucleoside 5'-diphosphate + ATP = a 2'-deoxyribonucleoside 5'-triphosphate + ADP [RHEA:44640]
  a ribonucleoside 5'-diphosphate + ATP = a ribonucleoside 5'-triphosphate + ADP [RHEA:18113]
  Cofactors: Mg(2+)
  Location: Cytoplasm
  Function: Major role in the synthesis of nucleoside triphosphates other than ATP. The ATP gamma phosphate is transferred to the NDP beta phosphate via a ping-pong mechanism, using a phosphorylated active-site intermediate.
  Function: (Microbial infection) Catalyzes the phosphorylation of dZDP to dZTP, when the bacterium is infected by a phage that produces the substrate for the synthesis of dZTP (2- amino-2'-deoxyadenosine 5'-triphosphate), which is then used by the phage as a DNA polymerase substrate.
  Evidence for the pathway: by similarity
Member: Adenylosuccinate lyase, gene purB (VC0395_A0644), UniProt A0A0H3AL67, EC 4.3.2.2
  N(6)-(1,2-dicarboxyethyl)-AMP => fumarate + AMP [RHEA:16853]
  (2S)-2-[5-amino-1-(5-phospho-beta-D-ribosyl)imidazole-4-carboxamido]succinate => 5-amino-1-(5-phospho-beta-D-ribosyl)imidazole-4-carboxamide + fumarate [RHEA:23920]
  (2S)-2-amino-2'-deoxyadenylo-succinate => dZMP + fumarate [RHEA:67636] PMID:33926955
  Function: Catalyzes two reactions in de novo purine nucleotide biosynthesis. Catalyzes the breakdown of 5-aminoimidazole- (N-succinylocarboxamide) ribotide (SAICAR or 2-[5-amino-1-(5-phospho-beta-D-ribosyl)imidazole-4-carboxamido]succinate) to 5-aminoimidazole-4-carboxamide ribotide (AICAR or 5-amino-1-(5-phospho-beta-D-ribosyl)imidazole-4-carboxamide) and fumarate, and of adenylosuccinate (ADS or N(6)-(1,2-dicarboxyethyl)-AMP) to adenosine monophosphate (AMP) and fumarate.
  Function: (Microbial infection) Catalyzes the conversion of 2-amino-2'-deoxyadenylo-succinate to dZMP and fumarate, when the bacterium is infected by a phage that produces the substrate of this reaction, a step in the synthesis of dZTP (2-amino-2'-deoxyadenosine 5'-triphosphate), which is a nucleotide then used by the phage as a DNA polymerase substrate.
  Evidence for the pathway: experimental (PMID:33926955)

Pathway: Purine metabolism in Vibrio cholerae serotype O1 (strain ATCC 39541 / Classical Ogawa 395 / O395).
